EC 1.14.19.12: acyl-lipid omega-(9-4) desaturase (BRENDA)
Synonyms: acyl-lipid 7-desaturase, acyl-lipid omega-13 desaturase, DES, omega13 desaturase
MetaCyc pathways: pinolenate and coniferonate biosynthesis

Kajikawa, M.; Yamato, K.; Kohzu, Y.; Shoji, S.; Matsui, K.; Tanaka, Y.; Sakai, Y.; Fukuzawa, H. A front-end desaturase from Chlamydomonas reinhardtii produces pinolenic and coniferonic acids by omega13 desaturation in methylotrophic yeast and tobacco (2006), Plant Cell Physiol., 47, 64-73.
Organisms: Chlamydomonas reinhardtii, Chlamydomonas reinhardtii 137C
Protein: DES (Q2HWK7) [Chlamydomonas reinhardtii, Chlamydomonas reinhardtii 137C]
Natural substrates and products: alpha-linolenoyl-[glycerolipid] + ferrocytochrome b5 + O2 + H+ -> coniferonoyl-[glycerolipid] + ferricytochrome b5 + H2O (DELTA5-desaturase activity) [Chlamydomonas reinhardtii, Chlamydomonas reinhardtii 137C]; dihomolinoleoyl-[glycerolipid] + ferrocytochrome b5 + O2 + H+ -> ? (low activity) [Chlamydomonas reinhardtii, Chlamydomonas reinhardtii 137C]; eicosa-11,14,17-trienoyl-[glycerolipid] + ferrocytochrome b5 + O2 + H+ -> ? (low activity) [Chlamydomonas reinhardtii, Chlamydomonas reinhardtii 137C]; linoleoyl-[glycerolipid] + ferrocytochrome b5 + O2 + H+ -> pinolenoyl-[glycerolipid] + ferricytochrome b5 + H2O (preferred substrate, DELTA5-desaturase activity) [Chlamydomonas reinhardtii, Chlamydomonas reinhardtii 137C]; no activity with 18:1DELTA11, 16:0, 16:1DELTA9, 18:0, 18:2DELTA10E,12, 18:2DELTA9,11E, 20:1DELTA11, 20:3DELTA8,11,14, and 20:4DELTA8,11,14,17. The enzyme also shows DELTA7-desaturase activity on 20:2DELTA11,14 and 20:3DELTA11,14,17 to produce 20:3DELTA7,11,14 and 20:4DELTA7,11,14,17, respectively [Chlamydomonas reinhardtii, Chlamydomonas reinhardtii 137C]; oleoyl-[glycerolipid] + ferrocytochrome b5 + O2 + H+ -> ? (low activity) [Chlamydomonas reinhardtii]
Cofactors: cytochrome b5 [Chlamydomonas reinhardtii]
Cloning: expressed in Pichia pastoris [Chlamydomonas reinhardtii]
Names used: DES [Chlamydomonas reinhardtii]; omega13 desaturase [Chlamydomonas reinhardtii]